2-Succinylbenzoate <=> Spirodilactone + H2O
KEGG reaction R05454

## Equation
2-Succinylbenzoate <=> Spirodilactone + H2O

## Compounds
- H2O (C00001, H2O)
- 2-Succinylbenzoate (C02730, C11H10O5)
- Spirodilactone (C06986, C11H8O4)

## Substrate-product pairs
- 2-Succinylbenzoate / Spirodilactone (RC01915)

## Pathways
- Ubiquinone and other terpenoid-quinone biosynthesis (map00130)

## Comment
- multi-step reaction
